Pathway figure: Emerging Roles of Human Gut Microbiota in Gastrointestinal Cancer
Paper: The Emerging Roles of Human Gut Microbiota in Gastrointestinal Cancer. Qianqian Guo, et al. Front Immunol. 2022;13:915047. PMC9240199, F3
Candidate Homo sapiens genes, from OCR of the figure and alias matching: BAX, NRP1, SP1, EIF4G2, MTOR

Caption: Butyrate involved in mechanisms and signaling pathway for development of CRC.
